Development of Novel Ecto-Nucleotide Pyrophosphatase/Phosphodiesterase 1 (ENPP1) Inhibitors for Tumor Immunotherapy
Development of Novel Ecto-Nucleotide Pyrophosphatase/Phosphodiesterase 1 (ENPP1) Inhibitors for Tumor Immunotherapy. Xiang Wang, et al. Int J Mol Sci. 2022 Jul;23(13):7104. PMC9266353, F1

The cGAS-STING-TBK1-IFR3 signaling pathway.
